Pathway: protoporphyrin-IX biosynthesis
Organism: Psychrobacter sp. (strain PRwf-1)

Class: Porphyrin-containing compound metabolism

Sub-pathway: 5-aminolevulinate from L-glutamyl-tRNA(Glu)
Step 1 of 2: Glutamyl-tRNA reductase, gene hemA (PsycPRwf_0311), UniProt A5WC75, EC 1.2.1.70
  (S)-4-amino-5-oxopentanoate + tRNA(Glu) + NADP(+) = L-glutamyl-tRNA(Glu) + NADPH + H(+) [RHEA:12344]
  Function: Catalyzes the NADPH-dependent reduction of glutamyl-tRNA(Glu) to glutamate 1-semialdehyde (GSA).
  Evidence for the pathway: by sequence model
Step 2 of 2: Glutamate-1-semialdehyde 2,1-aminomutase, gene hemL (PsycPRwf_0330), UniProt A5WC94, EC 5.4.3.8
  (S)-4-amino-5-oxopentanoate = 5-aminolevulinate [RHEA:14265]
  Cofactors: pyridoxal 5'-phosphate
  Location: Cytoplasm
  Evidence for the pathway: by sequence model

Sub-pathway: coproporphyrinogen-III from 5-aminolevulinate
Step 4 of 4: Uroporphyrinogen decarboxylase, gene hemE (PsycPRwf_1599), UniProt A5WFU9, EC 4.1.1.37
  uroporphyrinogen III + 4 H(+) = coproporphyrinogen III + 4 CO2 [RHEA:19865]
  Location: Cytoplasm
  Evidence for the pathway: by sequence model
